Network: UROD deficiency in heme biosynthesis
KEGG network element N00605, Homo sapiens
Type: Variant

[Definition]
Gly -- ALAS1/2 >> ALAD >> HMBS >> UROS >> UROD*

[Steps]
Step 1: Gly (Glycine) is processed by ALAS1/2 (ALAS1, ALAS2), then ALAD, then HMBS, then UROS.
Step 2: The mutant UROD* fails to act on the product of UROS.

[Variants]
* 7389v1 (UROD*)  UROD deficiency

[Metabolites]
* Glycine (C00037)

[Genes]
* ALAS1; 5'-aminolevulinate synthase 1 (GeneID 211)
* ALAS2; 5'-aminolevulinate synthase 2 (GeneID 212)
* ALAD; aminolevulinate dehydratase (GeneID 210)
* HMBS; hydroxymethylbilane synthase (GeneID 3145)
* UROS; uroporphyrinogen III synthase (GeneID 7390)
* UROD; uroporphyrinogen decarboxylase (GeneID 7389)

[Network maps]
* Heme biosynthesis (nt06011)

[Pathways]
* Porphyrin and chlorophyll metabolism (hsa00860)

[Diseases]
* Porphyria (H01763)
* Erythropoietic porphyria (H00201)
* Hepatic porphyria (H00202)

[References]
* Moran-Jimenez MJ et al. Uroporphyrinogen decarboxylase: complete human gene sequence and molecular study of three families with hepatoerythropoietic porphyria. Am J Hum Genet 58:712-21 (1996) PMID:8644733
